Organism: Sinorhizobium medicae (strain WSM419) (Ensifer medicae)

Sub-pathway: AMP from ADP
Step 1 of 1: Adenylate kinase, gene adk (Smed_1007), UniProt A6U880, EC 2.7.4.3
  AMP + ATP = 2 ADP [RHEA:12973]
  Location: Cytoplasm
  Evidence for the pathway: by sequence model

Sub-pathway: AMP from adenine
Step 1 of 1: Adenine phosphoribosyltransferase, gene apt (Smed_2270), UniProt A6UBS2, EC 2.4.2.7
  AMP + diphosphate = 5-phospho-alpha-D-ribose 1-diphosphate + adenine [RHEA:16609]
  Location: Cytoplasm
  Function: Catalyzes a salvage reaction resulting in the formation of AMP, that is energically less costly than de novo synthesis.
  Evidence for the pathway: by sequence model

Pathway: AMP biosynthesis via salvage pathway (purine metabolism) in Sinorhizobium medicae (strain WSM419) (Ensifer medicae).
